lysine 2,3-aminomutase (EC 5.4.3.2): catalytic mechanism

Lysine 2,3-aminomutase (LAM) is a member of the Radical SAM superfamily and is involved in the metabolism of lysine. The superfamily is characterised by the presence of a CxxxCxxC motif which binds a [4Fe-4S] cluster, leaving one of the iron ions unsatisfied. It is often found in anaerobic bacteria that utilise (S)-lysine for growth as a source of nitrogen and/or carbon. Biosynthetically, the (S)-beta-lysine produced is incorporated into antibiotics that contain beta-aminoacyl substituents. Whilst most LAM enzymes produce the (S)-beta-lysine, some produce the R form, such as the Escherichia coli gene yjeK which encodes for a variant of the classical LAM. Whilst zinc is required for enzyme activity,the Zn ion is structural, rather than a cofactor and is required for maintaining the oligomeric state of the biological unit.
Reference protein: L-lysine 2,3-aminomutase, kamA (Q9XBQ8) of Clostridium subterminale
Reaction: L-lysinium(1+) (CHEBI:32551) => (3S)-3,6-diammoniohexanoate (CHEBI:57434)

Catalytic residues:
- Arg112 (Arg112 in PDB 2a5h chain A, CATH 3.20.20.70), main-N: electrostatic stabiliser, hydrogen bond donor, steric role
- Tyr113 (Tyr113 in PDB 2a5h chain A, CATH 3.20.20.70), main-N: electrostatic stabiliser, hydrogen bond donor, steric role
- Arg116 (Arg116 in PDB 2a5h chain A, CATH 3.20.20.70), main-C: electrostatic stabiliser, hydrogen bond acceptor, steric role
- Cys132 (Cys132 in PDB 2a5h chain A, CATH 3.20.20.70): activator, metal ligand
- Arg134 (Arg134 in PDB 2a5h chain A, CATH 3.20.20.70): electrostatic stabiliser, hydrogen bond donor, steric role
- Lys337 (Lys337 in PDB 2a5h chain A, CATH 3.20.20.70): covalently attached, electron pair acceptor, electron pair donor, hydrogen bond donor, nucleofuge, nucleophile, proton acceptor, proton donor
- Asp293 (Asp293 in PDB 2a5h chain A, CATH 3.20.20.70): electrostatic stabiliser, hydrogen bond acceptor, steric role
- Asp330 (Asp330 in PDB 2a5h chain A, CATH 3.20.20.70): electrostatic stabiliser, hydrogen bond acceptor, steric role
- Cys129 (Cys129 in PDB 2a5h chain A, CATH 3.20.20.70): activator, metal ligand
- Cys125 (Cys125 in PDB 2a5h chain A, CATH 3.20.20.70): activator, metal ligand

Mechanism proposal 1 (rating 3 of 3): LAM has a strict requirement for S-adenosyl-L-methionine, a [4Fe-4S]+ cluster and pyridoxal 5'-phosphate (PLP), as well as anaerobic conditions. The PLP is bound in the active site in a unique mode, in which the pyrimidine nitrogen is neutral and unprotonated being hydrogen bonded to a strictly conserved water molecule, which is in turn held in place by the main chain portions of R116, R112 and Y113.
Step 1. Activation step in which the 5'C-S bond in SAM is reductively cleaved via the iron-sulfur cluster, generating the catalytic 5'-deoxyadenosyl radical.
Step 2. The first transaldimination step in which the substrate lysine attacks the PLP in a nucleophilic addition reaction.
Step 3. The final step in the transaldimination reaction, generating the PLP-Lys intermediate and free Lys337 in an elimination reaction.
Step 4. The 5'-deoxyadenosenyl radical abstracts a hydrogen from the PLP-Lys intermediate.
Step 5. The radical product undergoes intramolecular rearrangement to produce a cyclic intermediate.
Step 6. The cyclic radical intermediate collapses.
Step 7. The radical intermediate abstractes a hydrogen from the deoxyadenosyl intermediate.
Step 8. The first reverse-transaldimination step in which the protein lysine attacks the PLP in a nucleophilic addition reaction.
Step 9. The final step in the transaldimination reaction, re-generating the PLP-(Enz)Lys and bela-lysine product in an elimination reaction.
Step 10. The 5'-deoxyadenosyl is quenched, regenerating the SAM and iron-sulfur cluster in the reverse of the first step.
Chemical components: bimolecular nucleophilic addition, cyclisation, native state of cofactor regenerated, intermediate terminated, native state of enzyme regenerated, atom stereo change, electron transfer, cofactor used, decyclisation, hydrogen transfer, bimolecular homolytic addition, intramolecular homolytic substitution, intramolecular homolytic elimination, intermediate formation, proton transfer, intramolecular elimination
References: Pyridoxal-5′-phosphate as the catalyst for radical isomerization in reactions of PLP-dependent aminomutases (PMID:21435400); The x-ray crystal structure of lysine-2,3-aminomutase from Clostridium subterminale (PMID:16166264)
